ZNF347 (Homo sapiens): relations recorded in Comparative Toxicogenomics Database
This database curates links between chemicals and genes. Its gene-to-gene pairs are inferred by rule, often only because both genes are linked to the same chemical, so the cited papers may not show a direct effect.

ZNF347 has its expression controlled by PPARA [PMID 19710929].
ZNF347 is affected by Resveratrol [PMID 23557933]; aflatoxin B1 [PMID 30157460]; avobenzone [PMID 31016361]; benzo[a]pyrene [PMID 27901495, 32234424]; bisphenol A [PMID 31601247]; cisplatin [PMID 27594783]; copper(II) sulfate [PMID 19549813]; fulvestrant [PMID 31601247]; pirinixic acid [PMID 19710929]; potassium chromate [PMID 22714537]; sodium arsenite [PMID 29301061]; sunitinib [PMID 31533062]; temozolomide [PMID 31758290]; urethane [PMID 28818685]; valproic acid [PMID 23179753].